Reaction catalysed:
- 5 (S)-methylmalonyl-CoA + malonyl-CoA + 5 NADPH + 11 H(+) = 10-deoxymethynolide + 6 CO2 + 5 NADP(+) + 6 CoA + 2 H2O
Rhea reactions: 5 (S)-methylmalonyl-CoA + malonyl-CoA + 5 NADPH + 11 H(+) = 10-deoxymethynolide + 6 CO2 + 5 NADP(+) + 6 CoA + 2 H2O (RHEA:43056)
Cofactors recorded on its proteins: pantetheine 4'-phosphate (4)
Pathways recorded on its proteins:
- Antibiotic biosynthesis (4)

Swiss-Prot proteins (4 in 1 organisms):
- Streptomyces venezuelae: pikAI (Q9ZGI5), pikAII (Q9ZGI4), pikAIII (Q9ZGI3), pikAIV (Q9ZGI2)

This is EC 2.3.1.239, 10-deoxymethynolide syntase.
Other names: (2S)-methylmalonyl-CoA:malonyl-CoA malonyltransferase (10-deoxymethynolide forming)
Class: Transferases (EC 2.-.-.-) > Acyltransferases (EC 2.3.-.-) > Transferring groups other than amino-acyl groups (EC 2.3.1.-)
Comments:
- The product, 10-deoxymethynolide, contains a 12-membered ring and is an intermediate in the biosynthesis of methymycin in the bacterium Streptomyces venezuelae.
- The enzyme also produces narbonolide (see EC 2.3.1.240).
- The enzyme has 29 active sites arranged in four polypeptides (pikAI -pikAIV) with a loading domain, six extension modules and a terminal thioesterase domain.
- Each extension module contains a ketosynthase (KS), keto reductase (KR), an acyltransferase (AT) and an acyl-carrier protein (ACP).
- Not all active sites are used in the biosynthesis.
